MNXR180388: Succinate --CoA Ligase (ADP forming)

Reaction: succinyl-CoA (MNXM1104774) + ADP (MNXM40333) = succinate (MNXM25) + ATP (MNXM3) + CoA (MNXM727276)
Not balanced or not checked.
Compounds:
- succinyl-CoA (MNXM1104774; chebi:57292), C25H35N7O19P3S, charge -5, SMILES CC(C)(COP(=O)([O-])OP(=O)([O-])OC[C@H]1O[C@@H](N2C=NC3=C2N=CN=C3N)[C@H](O)[C@@H]1OP(=O)([O-])[O-])[C@@H](O)C(=O)NCCC(=O)NCCSC(=O)CCC(=O)[O-]
- ADP (MNXM40333; chebi:456216), C10H12N5O10P2, charge -3, SMILES NC1=NC=NC2=C1N=CN2[C@@H]1O[C@H](COP(=O)([O-])OP(=O)([O-])[O-])[C@@H](O)[C@H]1O
- succinate (MNXM25; chebi:30031), C4H4O4, charge -2, SMILES O=C([O-])CCC(=O)[O-]
- ATP (MNXM3; chebi:30616), C10H12N5O13P3, charge -4, SMILES NC1=NC=NC2=C1N=CN2[C@@H]1O[C@H](COP(=O)([O-])OP(=O)([O-])OP(=O)([O-])[O-])[C@@H](O)[C@H]1O
- CoA (MNXM727276; chebi:57287), C21H32N7O16P3S, charge -4, SMILES CC(C)(COP(=O)([O-])OP(=O)([O-])OC[C@H]1O[C@@H](N2C=NC3=C2N=CN=C3N)[C@H](O)[C@@H]1OP(=O)([O-])[O-])[C@@H](O)C(=O)NCCC(=O)NCCS
EC numbers: 6.2.1.5 (succinate--CoA ligase (ADP-forming))

The same reaction in each source database:
- ModelSEED rxn33854 (Succinate --CoA Ligase (ADP forming); JM_Cre_52): ATP + CoA + Succinate = ADP + Succinyl-CoA
